L-Fucose 1-phosphate
KEGG compound C02985
Also called: 6-Deoxy-L-galactose 1-phosphate; beta-L-Fucose 1-phosphate

[Properties]
- Formula: C6H13O8P
- Exact mass: 244.0348
- Mol weight: 244.14

[Reactions]
- GTP + L-Fucose 1-phosphate <=> Diphosphate + GDP-L-fucose (R01951, EC 2.7.7.30)
- ATP + L-Fucose <=> ADP + L-Fucose 1-phosphate (R03161, EC 2.7.1.52)

[Pathways]
- Fructose and mannose metabolism (map00051)
- Amino sugar and nucleotide sugar metabolism (map00520)
- Metabolic pathways (map01100)
- Biosynthesis of nucleotide sugars (map01250)

[Modules]
- GDP-L-Fuc biosynthesis, L-Fuc => GDP-L-Fuc (M01001)

[Cross-references]
- PubChem: 5894
- ChEBI: 12387 28319
- J-GLOBAL: J840.342B
